Pathway figure: Inhibition of the VEGF signaling pathway attenuates tumor-associated macrophage activity in liver cancer
Paper: Inhibition of the VEGF signaling pathway attenuates tumor-associated macrophage activity in liver cancer. Shohei Okikawa, et al. Oncol Rep. 2022 Apr;47(4):71. PMC8867251, F7
Candidate Homo sapiens genes, from OCR of the figure and alias matching: NDUFA13, TAM, MTOR

Caption: Proposed mechanisms of VEGF inhibition in the TME and its effects on TAMs. VEGF inhibition in the TME did not affect the M2 polarization of macrophages. TAMs stimulated in a VEGF-depleted environment displayed reduced M2 characteristics, such as the secretion of VEGF and other cytokines including MMP-9 and reduced immune tolerance of cancer cells through PD-L1 in TAMs and cancer cells. This may be as VEGF depletion induces the suppression of VEGF signaling pathways, including the VEGFR2/Akt/mTOR pathway in macrophages. VEGF, vascular endothelial growth factor; TME, tumor microenvironment; TAMs, tumor-associated macrophages; MMP-9, matrix metalloproteinase-9; PD-L1, programmed death-ligand 1.
